D-JNKI-1
Mus musculus, Comparative Toxicogenomics Database, MeSH C478085

Interactions in context:
- D-JNKI-1 inhibits the reaction [Trinitrobenzenesulfonic Acid results in increased activity of BAX protein] (PMID 22427801)
- D-JNKI-1 inhibits the reaction [Trinitrobenzenesulfonic Acid results in increased activity of BCL2L11 protein] (PMID 22427801)
- D-JNKI-1 inhibits the reaction [[Trinitrobenzenesulfonic Acid results in increased expression of MAPK9 protein] promotes the reaction [BCL2L11 protein binds to MAPK9 protein]] (PMID 22427801)
- D-JNKI-1 inhibits the reaction [Trinitrobenzenesulfonic Acid results in increased activity of CASP3 protein] (PMID 22427801)
- D-JNKI-1 inhibits the reaction [Trinitrobenzenesulfonic Acid results in increased activity of FASL protein] (PMID 22427801)
- D-JNKI-1 inhibits the reaction [Trinitrobenzenesulfonic Acid results in increased expression of and results in increased phosphorylation of JUN protein] (PMID 22427801)
- D-JNKI-1 inhibits the reaction [Trinitrobenzenesulfonic Acid results in increased expression of MAPK9 protein] (PMID 22427801)
- D-JNKI-1 inhibits the reaction [Trinitrobenzenesulfonic Acid results in increased expression of TNF protein] (PMID 22427801)
- D-JNKI-1 inhibits the reaction [Trinitrobenzenesulfonic Acid results in increased activity of TRP53 protein] (PMID 22427801)
